Pathway figure: Possible SCFAs-mediated mechanisms in perimenopausal depression
Paper: Mechanism of Microbiota-Gut-Brain in Perimenopausal Depression: An Inflammatory Perspective. Xia Yu, et al. Expert Rev Mol Med. 2025;27(NA). PMC12558631, F3
Candidate Homo sapiens genes, from OCR of the figure and alias matching: TNF, IL6, IL10, TLR4, FFAR3, FFAR2, HCAR2, TAC3, HDAC9, HDAC1, HDAC2, HDAC3, HDAC8, HDAC4, HDAC5, HDAC7, HDAC6, HDAC10, SIRT1, SIRT2, SIRT3, SIRT4, SIRT5, SIRT6, SIRT7, HDAC11

Caption: Possible SCFAs-mediated mechanisms in perimenopausal depression. In the vagus nerve pathway, SCFAs mainly bind to GPR41, which is highly expressed in the sympathetic nervous system, thus inhibiting the vagus nerve, which is widely distributed in the intestine. In the immune pathway, SCFAs inhibit HDACs, inhibit NF-κB and TLR4 activation, reduce proinflammatory factor levels (IL-6, TNF-α, etc.), and increase anti-inflammatory factor levels (IL-10, etc.), thus exerting antidepressant roles (Refs 98,99). In the neuroendocrine pathway, SCFAs affect the central nervous system by promoting neurotransmitter secretion, such as 5-HT and DA. In the metabolic pathway, SCFAs exert neuroactive effects by binding to three GPCRs (90). Thus, in a dysregulated gut microbiota, SCFAs content decreases, which inhibits the aforementioned effects and eventually leads to perimenopausal depression. SCFAs: short-chain fatty acids; NF-κB: nuclear transcription factor-κB; 5-HT: 5-hydroxytryptamine; HDACs: histone deacetylase; TNF-α: tumor necrosis factor alpha; GPCR: G protein-coupled receptor; TLR4: toll-like receptor 4
